Xylene degradation in Escherichia coli
Subsystem of Escherichia coli str. B substr. BL21(DE3) (BioModels MODEL2408040002), a genome-scale metabolic model of Escherichia coli. It holds 3 reactions and 4 genes.
The model assigns no subsystems; reactions are grouped by the KEGG pathway of their KEGG reaction, so a group may be only a fragment of its pathway.

reaction | equation | compartment | EC | gene rule | PMID
OP4ENH: 2-oxopent-4-enoate hydratase | H2O + 2-Oxopent-4-enoate -> 4-Hydroxy-2-oxopentanoate | cytosol | 4.2.1.80 | mhpD [ECD_00304] | -
HOPNTAL: 4-hydroxy-2-oxopentanoate aldolase | 4-Hydroxy-2-oxopentanoate -> Acetaldehyde + Pyruvate | cytosol | 4.1.2.-, 4.1.2.n4, 4.1.3.39 | mhpE [ECD_00306] | -
ACALD: Acetaldehyde dehydrogenase (acetylating) | Acetaldehyde + CoA + NAD+ <-> Acetyl-CoA + H+ + NADH | cytosol | 1.2.1.10 | mhpF [ECD_00305] or adhE [ECD_01215] | -

Genes: mhpF, adhE, mhpD, mhpE